Relations of Homo sapiens NME7 in Recon X, through Pathway Commons
The pairs below are inferred automatically from reactions and complexes. Any citations are for those, not for the pair itself.

NME7 catalyses a step that follows the step catalysed by ACSL1 [PMID 1735445, 1988962, 2355017, 6361812, 7892212, 9784915 and 1 more]; ACSL3 [PMID 1735445, 1988962, 2355017, 6361812, 7892212, 9784915 and 1 more]; ACSL4 [PMID 1735445, 1988962, 2355017, 6361812, 7892212, 9784915 and 1 more]; ACSL5 [PMID 1735445, 1988962, 2355017, 6361812, 7892212, 9784915 and 1 more]; ADH1A [PMID 1968061, 3511062, 4436331, 8460164]; ADH1B [PMID 1968061, 3511062, 4436331, 8460164]; ADH1C [PMID 1968061, 3511062, 4436331, 8460164]; ADH4 [PMID 1968061, 3511062, 4436331, 8460164]; ADH5 [PMID 1968061, 3511062, 4436331, 8460164]; ADH6 [PMID 1968061, 3511062, 4436331, 8460164]; ADH7 [PMID 1968061, 3511062, 4436331, 8460164]; AK1; AK5 [PMID 9434148, 10215863]; AK7; APRT [PMID 6014, 20958, 1296212, 3003500, 4383524, 4391087 and 12 more]; ASNS [PMID 1968061, 2564390, 2886907, 3511062]; ATP6V0A1 [PMID 9572882, 9916796, 10224039, 10888887, 12628346, 18157129 and 2 more]; ATP6V0A2 [PMID 10224039, 12628346]; ATP6V0A4 [PMID 10224039, 12628346]; ATP6V0B [PMID 9572882, 9916796, 10224039, 10888887, 12628346, 18157129 and 2 more]; ATP6V0C [PMID 9572882, 9916796, 10224039, 10888887, 12628346, 18157129 and 2 more]; ATP6V0D1 [PMID 9572882, 9916796, 10224039, 10888887, 12628346, 18157129 and 2 more]; ATP6V0D2 [PMID 10224039, 12628346]; ATP6V0E1 [PMID 9572882, 9916796, 10224039, 10888887, 12628346, 18157129 and 2 more]; ATP6V1A [PMID 9572882, 9916796, 10224039, 10888887, 12628346, 18157129 and 2 more].
NME7 catalyses a step that follows the step catalysed by ATP6V1B1 [PMID 10224039, 12628346]; ATP6V1B2 [PMID 9572882, 9916796, 10224039, 10888887, 12628346, 18157129 and 2 more]; ATP6V1C1 [PMID 9572882, 9916796, 10224039, 10888887, 12628346, 18157129 and 2 more]; ATP6V1C2 [PMID 10224039, 12628346]; ATP6V1D [PMID 9572882, 9916796, 10224039, 10888887, 12628346, 18157129 and 2 more]; ATP6V1E1 [PMID 9572882, 9916796, 10224039, 10888887, 12628346, 18157129 and 2 more]; ATP6V1E2 [PMID 10224039, 12628346]; ATP6V1F [PMID 9572882, 9916796, 10224039, 10888887, 12628346, 18157129 and 2 more]; ATP6V1G1 [PMID 9572882, 9916796, 10224039, 10888887, 12628346, 18157129 and 2 more]; ATP6V1G2 [PMID 10224039, 12628346]; ATP6V1G3 [PMID 10224039, 12628346]; ATP6V1H [PMID 9572882, 9916796, 10224039, 10888887, 12628346, 18157129 and 2 more]; BCAT1 [PMID 1968061, 3511062, 6933702, 9165094]; CAD [PMID 1968061, 3511062]; CFAP410 [PMID 1735445, 1988962, 2355017, 6361812, 7892212]; CRAT [PMID 1735445, 1988962, 2355017, 3759988, 6361812, 7892212 and 1 more]; CTPS2 [PMID 1968061, 3511062]; CYB5D1 [PMID 1296212, 3003500, 4762917, 4797019, 4822504, 5059882 and 4 more]; DTYMK [PMID 8024690, 8967971, 10585400]; ELOVL1 [PMID 1735445, 1988962, 2355017, 6361812, 7892212, 10970790]; ENO2 [PMID 5939, 6626557, 8967971, 10585400]; ENO3 [PMID 5939, 6626557, 8967971, 10585400]; ENTPD1 [PMID 31912, 237878, 1968061, 3511062, 4380255, 8981046 and 3 more]; ENTPD2 [PMID 31912, 237878, 1968061, 3511062, 4380255, 8981046 and 3 more]; ENTPD3 [PMID 31912, 237878, 1968061, 3511062, 4380255, 8981046 and 3 more].
NME7 catalyses a step that follows the step catalysed by ENTPD8 [PMID 31912, 237878, 1968061, 3511062, 4380255, 8981046 and 3 more]; ESD [PMID 1968061, 3511062, 4436331, 8460164]; FTCD [PMID 1968061, 3511062, 12815595]; GFPT1 [PMID 1460020, 1968061, 3511062, 10198162, 11842094]; GFPT2 [PMID 1460020, 1968061, 3511062, 10198162, 11842094]; GLUL [PMID 1296212, 3003500, 4762917, 4797019, 4822504, 5059882 and 1 more]; GMPS [PMID 1968061, 3511062]; GOT1 [PMID 1968061, 2225456, 3346220, 3511062, 6930651, 7113743 and 2 more]; GPT [PMID 1296212, 1968061, 3003500, 3511062, 4762917, 4797019 and 6 more]; GPT2 [PMID 1296212, 1968061, 3003500, 3511062, 4762917, 4797019 and 6 more]; GPX2 [PMID 1968061, 3511062, 15802613, 17015272, 17015273]; GPX4 [PMID 1968061, 3511062, 15802613, 17015272, 17015273]; GSR [PMID 1968061, 3511062, 10708558]; GSS [PMID 1968061, 3511062]; GUK1 [PMID 8663313]; HACD1 [PMID 1296212, 1968061, 3003500, 3511062, 4762917, 4797019 and 8 more]; HACD2 [PMID 1296212, 1968061, 3003500, 3511062, 4762917, 4797019 and 8 more]; HAGH [PMID 1968061, 3511062, 8550579, 15117945]; HIBCH [PMID 1968061, 3511062]; HMGCR [PMID 1735445, 1988962, 2355017, 2991281, 6361812, 7892212]; HPRT1 [PMID 6014, 20958, 1296212, 3003500, 4383524, 4391087 and 12 more]; IDH1 [PMID 1735445, 1988962, 2355017, 6361812, 7892212]; IDH2 [PMID 1735445, 1988962, 2355017, 6361812, 7892212]; KYAT1 [PMID 1968061, 3511062, 8908429, 10559215, 10756023, 13357462 and 1 more]; LDHA [PMID 1296212, 2440048, 3003500, 4762917, 4797019, 4822504 and 6 more].
NME7 catalyses a step that follows the step catalysed by LDHAL6A [PMID 1296212, 2440048, 3003500, 4762917, 4797019, 4822504 and 6 more]; LDHAL6B [PMID 1296212, 2440048, 3003500, 4762917, 4797019, 4822504 and 6 more]; LDHB [PMID 1296212, 2440048, 3003500, 4762917, 4797019, 4822504 and 6 more]; LDHD [PMID 1296212, 3003500, 4762917, 4797019, 4822504, 5059882 and 5 more]; LGSN [PMID 1296212, 3003500, 4762917, 4797019, 4822504, 5059882 and 1 more]; MARK1 [PMID 1735445, 1988962, 2355017, 6361812, 7892212]; ME1 [PMID 1296212, 1993674, 3003500, 4762917, 4797019, 4822504 and 4 more]; MECR [PMID 1968061, 3511062, 9639574, 15845418, 16600197]; MPST [PMID 1296212, 3003500, 4762917, 4797019, 4822504, 4828222 and 4 more]; NADK; NADSYN1 [PMID 1968061, 3511062]; NME1 [PMID 8967971, 10585400]; NME2 [PMID 8967971, 10585400]; NME3 [PMID 8967971, 10585400]; NME6 [PMID 8967971, 10585400]; OPLAH [PMID 1968061, 3511062, 9751079]; PCK1 [PMID 8325643, 8967971, 10585400, 17211624, 17888579, 17888580]; PECR [PMID 1968061, 3511062, 9639574, 15845418, 16600197]; PFKL [PMID 1735445, 1988962, 2355017, 6361812, 7892212]; PFKM [PMID 1735445, 1988962, 2355017, 6361812, 7892212]; PFKP [PMID 1735445, 1988962, 2355017, 6361812, 7892212]; PPAT [PMID 1968061, 3511062, 8106516, 8380692, 9108165]; PPCDC [PMID 438652, 1735445, 1988962, 2355017, 6173037, 6361812 and 4 more]; SGPL1 [PMID 1459, 8132483, 14598172, 18406340]; SLC15A2 [PMID 1968061, 3511062, 12905028].
NME7 catalyses a step that follows the step catalysed by SLC16A3 [PMID 1296212, 3003500, 4762917, 4797019, 4822504, 5059882 and 13 more]; SLC16A7 [PMID 1296212, 3003500, 4762917, 4797019, 4822504, 5059882 and 14 more]; SLC1A1 [PMID 1968061, 3511062, 14530974]; SLC1A2 [PMID 1968061, 3511062, 14530974]; SLC1A4 [PMID 1968061, 3511062, 11824937, 14502423]; SLC1A5 [PMID 1296212, 3003500, 4762917, 4797019, 4822504, 5059882 and 2 more]; SLC1A6 [PMID 1968061, 3511062, 14530974]; SLC1A7 [PMID 1968061, 3511062, 14530974]; SLC25A12 [PMID 1968061, 3511062, 14598172]; SLC25A13 [PMID 1968061, 3511062, 14598172]; SLC25A18 [PMID 1968061, 3511062, 14598172]; SLC25A19 [PMID 1296212, 3003500, 4762917, 4797019, 4822504, 5059882 and 9 more]; SLC25A20 [PMID 1968061, 3511062, 10823827]; SLC25A22 [PMID 1968061, 3511062, 14598172]; SLC27A2 [PMID 1735445, 1988962, 2355017, 6361812, 7892212, 9784915 and 1 more]; SLC27A5 [PMID 1735445, 1988962, 2355017, 6361812, 6639941, 7892212]; SLC38A1 [PMID 1296212, 3003500, 4762917, 4797019, 4822504, 5059882 and 7 more]; SLC38A2 [PMID 1296212, 3003500, 4762917, 4797019, 4822504, 5059882 and 7 more]; SLC38A3 [PMID 1296212, 3003500, 4762917, 4797019, 4822504, 5059882 and 3 more]; SLC38A4 [PMID 1296212, 3003500, 4762917, 4797019, 4822504, 5059882 and 7 more]; SLC38A5 [PMID 1296212, 3003500, 4762917, 4797019, 4822504, 5059882 and 3 more]; SLC3A2 [PMID 1296212, 3003500, 4762917, 4797019, 4822504, 5059882 and 6 more]; SLC6A14 [PMID 1296212, 3003500, 4762917, 4797019, 4822504, 5059882 and 8 more]; SLC7A10 [PMID 1296212, 3003500, 4762917, 4797019, 4822504, 5059882 and 4 more]; SLC7A5 [PMID 1296212, 3003500, 4762917, 4797019, 4822504, 5059882 and 3 more].
NME7 catalyses a step that follows the step catalysed by SLC7A6 [PMID 1296212, 3003500, 4762917, 4797019, 4822504, 5059882 and 8 more]; SLC7A7 [PMID 1296212, 3003500, 4762917, 4797019, 4822504, 5059882 and 3 more]; SLC7A9 [PMID 1296212, 1968061, 3003500, 3511062, 4762917, 4797019 and 9 more]; SOAT1 [PMID 1735445, 1988962, 2355017, 6361812, 7892212, 8407899 and 1 more]; TCIRG1 [PMID 10224039, 12628346]; TMEM54 [PMID 1296212, 3003500, 4762917, 4797019, 4822504, 5059882 and 3 more]; UCK1 [PMID 1527001, 7864626, 8509416, 10449533, 11108725, 17180682]; UCK2 [PMID 1527001, 7864626, 8509416, 10449533, 11108725, 17180682]; UEVLD [PMID 1296212, 2440048, 3003500, 4762917, 4797019, 4822504 and 6 more].
NME7 catalyses a step that precedes the step catalysed by ACAA1 [PMID 1735445, 1988962, 2355017, 6361812, 7892212, 8584017]; ACAA2 [PMID 1735445, 1988962, 2355017, 6361812, 7892212, 8584017]; ACAT1 [PMID 1735445, 1988962, 2355017, 6361812, 7892212, 8584017]; ACAT2 [PMID 1735445, 1988962, 2355017, 6361812, 7892212, 8584017]; ACSL1 [PMID 1735445, 1988962, 2355017, 6361812, 7892212, 9784915 and 1 more]; ACSL3 [PMID 1735445, 1988962, 2355017, 6361812, 7892212, 9784915 and 1 more]; ACSL4 [PMID 1735445, 1988962, 2355017, 6361812, 7892212, 9784915 and 1 more]; ACSL5 [PMID 1735445, 1988962, 2355017, 6361812, 7892212, 9784915 and 2 more]; ADCY1 [PMID 1427768, 7860067, 7959689, 8076676, 10481931, 11299302 and 7 more]; ADCY10 [PMID 1427768, 7860067, 7959689, 8076676, 10481931, 11299302 and 7 more]; ADCY3 [PMID 1427768, 7860067, 7959689, 8076676, 10481931, 11299302 and 7 more]; ADCY4 [PMID 1427768, 7860067, 7959689, 8076676, 10481931, 11299302 and 7 more]; ADCY5 [PMID 1427768, 7860067, 7959689, 8076676, 10481931, 11299302 and 7 more]; ADCY6 [PMID 1427768, 7860067, 7959689, 8076676, 10481931, 11299302 and 7 more]; ADCY7 [PMID 1427768, 7860067, 7959689, 8076676, 10481931, 11299302 and 7 more]; ADCY9 [PMID 1427768, 7860067, 7959689, 8076676, 10481931, 11299302 and 7 more]; ADH1A [PMID 1968061, 3511062, 4436331, 8460164]; ADH1B [PMID 1968061, 3511062, 4436331, 8460164]; ADH1C [PMID 1968061, 3511062, 4436331, 8460164]; ADH4 [PMID 1968061, 3511062, 4436331, 8460164]; ADH5 [PMID 1968061, 3511062, 4436331, 8460164]; ADH6 [PMID 1968061, 3511062, 4436331, 8460164]; ADH7 [PMID 1968061, 3511062, 4436331, 8460164]; ANPEP [PMID 1968061, 3511062, 12675513]; APRT [PMID 6014, 20958, 4383524, 4391087, 7107625, 7107626 and 5 more].
NME7 catalyses a step that precedes the step catalysed by ATP6V0A1 [PMID 9572882, 9916796, 10224039, 10888887, 12628346, 18157129 and 2 more]; ATP6V0A2 [PMID 10224039, 12628346]; ATP6V0A4 [PMID 10224039, 12628346]; ATP6V0B [PMID 9572882, 9916796, 10224039, 10888887, 12628346, 18157129 and 2 more]; ATP6V0C [PMID 9572882, 9916796, 10224039, 10888887, 12628346, 18157129 and 2 more]; ATP6V0D1 [PMID 9572882, 9916796, 10224039, 10888887, 12628346, 18157129 and 2 more]; ATP6V0D2 [PMID 10224039, 12628346]; ATP6V0E1 [PMID 9572882, 9916796, 10224039, 10888887, 12628346, 18157129 and 2 more]; ATP6V1A [PMID 9572882, 9916796, 10224039, 10888887, 12628346, 18157129 and 2 more]; ATP6V1B1 [PMID 10224039, 12628346]; ATP6V1B2 [PMID 9572882, 9916796, 10224039, 10888887, 12628346, 18157129 and 2 more]; ATP6V1C1 [PMID 9572882, 9916796, 10224039, 10888887, 12628346, 18157129 and 2 more]; ATP6V1C2 [PMID 10224039, 12628346]; ATP6V1D [PMID 9572882, 9916796, 10224039, 10888887, 12628346, 18157129 and 2 more]; ATP6V1E1 [PMID 9572882, 9916796, 10224039, 10888887, 12628346, 18157129 and 2 more]; ATP6V1E2 [PMID 10224039, 12628346]; ATP6V1F [PMID 9572882, 9916796, 10224039, 10888887, 12628346, 18157129 and 2 more]; ATP6V1G1 [PMID 9572882, 9916796, 10224039, 10888887, 12628346, 18157129 and 2 more]; ATP6V1G2 [PMID 10224039, 12628346]; ATP6V1G3 [PMID 10224039, 12628346]; ATP6V1H [PMID 9572882, 9916796, 10224039, 10888887, 12628346, 18157129 and 2 more]; BCAT1 [PMID 1968061, 3511062, 6933702, 9165094]; CAD [PMID 6469715, 8967971, 10347152, 10585400]; CFAP410 [PMID 1735445, 1988962, 2355017, 6361812, 7892212]; CNDP1 [PMID 1296212, 3003500, 4762917, 4797019, 4822504, 4919261 and 5 more].
NME7 catalyses a step that precedes the step catalysed by CNDP2 [PMID 1296212, 3003500, 4762917, 4797019, 4822504, 4919261 and 5 more]; CRAT [PMID 1735445, 1988962, 2355017, 3759988, 6361812, 7892212 and 1 more]; DTYMK [PMID 8967971, 10585400]; ELOVL1 [PMID 1735445, 1988962, 2355017, 6361812, 7892212, 10970790]; ENO2 [PMID 5939, 6626557, 8967971, 10585400]; ENO3 [PMID 5939, 6626557, 8967971, 10585400]; ENTPD1 [PMID 31912, 237878, 1968061, 3511062, 4380255, 8529670 and 5 more]; ENTPD2 [PMID 31912, 237878, 1968061, 3511062, 4380255, 8981046 and 4 more]; ENTPD3 [PMID 31912, 237878, 1968061, 3511062, 4380255, 8981046 and 3 more]; ENTPD8 [PMID 31912, 237878, 1968061, 3511062, 4380255, 8981046 and 3 more]; ESD [PMID 1968061, 3511062, 4436331, 8460164]; FDFT1 [PMID 1318747, 1527001, 7864626, 8509416, 11108725, 17180682]; FPGS [PMID 1968061, 3511062, 10777604]; GAD1 [PMID 1924293, 1968061, 3511062, 8088791]; GAD2 [PMID 1924293, 1968061, 3511062, 8088791]; GCLC [PMID 1968061, 3511062]; GCLM [PMID 1968061, 3511062]; GGT1 [PMID 1296212, 1968061, 3003500, 3511062, 4762917, 4797019 and 4 more]; GLO1 [PMID 1968061, 3511062, 7684374, 8449929]; GLUL [PMID 1968061, 3511062]; GOT1 [PMID 1968061, 2225456, 3346220, 3511062, 6930651, 7113743 and 1 more]; GPT [PMID 1296212, 1968061, 3003500, 3511062, 4762917, 4797019 and 6 more]; GPT2 [PMID 1296212, 1968061, 3003500, 3511062, 4762917, 4797019 and 6 more]; GPX2 [PMID 1968061, 3511062, 15802613, 17015272, 17015273]; GPX4 [PMID 1968061, 3511062, 15802613, 17015272, 17015273].
NME7 catalyses a step that precedes the step catalysed by HADHB [PMID 1735445, 1988962, 2355017, 6361812, 7892212, 8584017]; HIBCH [PMID 1968061, 3511062]; HPRT1 [PMID 6014, 20958, 4383524, 4391087, 7107625, 7107626 and 5 more]; IDH1 [PMID 319948, 894284, 1296212, 1735445, 1988962, 2355017 and 11 more]; IDH2 [PMID 319948, 894284, 1296212, 1735445, 1988962, 2355017 and 11 more]; KYAT1 [PMID 1968061, 3511062, 8908429, 10559215, 10756023]; LAP3 [PMID 1968061, 3511062, 12675513]; LDHA [PMID 2440048, 8967971, 10585400, 11377399, 15240094]; LDHAL6A [PMID 2440048, 8967971, 10585400, 11377399, 15240094]; LDHAL6B [PMID 2440048, 8967971, 10585400, 11377399, 15240094]; LDHB [PMID 2440048, 8967971, 10585400, 11377399, 15240094]; LDHD [PMID 8967971, 10585400, 11955284, 12127981]; LGSN [PMID 1968061, 3511062]; MARK1 [PMID 1735445, 1988962, 2355017, 6361812, 7892212]; MECR [PMID 1968061, 3511062, 9639574, 15845418, 16600197]; MYO5B [PMID 1735445, 1988962, 2355017, 6361812, 7892212, 8584017]; NADK; NANS [PMID 8967971, 10585400, 10749855]; NME1 [PMID 8967971, 10585400]; NME2 [PMID 8967971, 10585400]; NME3 [PMID 8967971, 10585400]; NME6 [PMID 8967971, 10585400]; PECR [PMID 1968061, 3511062, 9639574, 15845418, 16600197]; PFKL [PMID 1735445, 1988962, 2355017, 6361812, 7892212]; PFKM [PMID 1735445, 1988962, 2355017, 6361812, 7892212].
NME7 catalyses a step that precedes the step catalysed by PFKP [PMID 1735445, 1988962, 2355017, 6361812, 7892212]; PLPBP [PMID 1296212, 3003500, 4762917, 4797019, 4822504, 5059882 and 1 more]; PPCDC [PMID 438652, 1735445, 1988962, 2355017, 6173037, 6361812 and 4 more]; PSAT1 [PMID 1968061, 3511062, 12633500]; SGPL1 [PMID 1459, 8132483, 14598172, 18406340]; SLC16A3 [PMID 7835905, 8476015, 8967971, 9425115, 9508842, 9649795 and 6 more]; SLC16A7 [PMID 7835905, 8476015, 8967971, 9425115, 9508842, 9649795 and 7 more]; SLC17A6 [PMID 1968061, 3511062, 11432869, 12811560, 15383652]; SLC17A7 [PMID 1968061, 3511062, 11432869, 12811560, 15383652]; SLC17A8 [PMID 1968061, 3511062, 11432869, 12811560, 15383652]; SLC1A4 [PMID 1296212, 3003500, 4762917, 4797019, 4822504, 5059882 and 2 more]; SLC1A5 [PMID 1296212, 3003500, 4762917, 4797019, 4822504, 5059882 and 2 more]; SLC25A12 [PMID 1968061, 3511062, 14598172]; SLC25A13 [PMID 1968061, 3511062, 14598172]; SLC25A18 [PMID 1968061, 3511062, 14598172]; SLC25A19 [PMID 8967971, 10585400, 11226231]; SLC25A22 [PMID 1968061, 3511062, 14598172]; SLC27A2 [PMID 1735445, 1988962, 2355017, 6361812, 7892212, 9784915 and 1 more]; SLC27A5 [PMID 1735445, 1988962, 2355017, 6361812, 6639941, 7892212]; SLC36A1 [PMID 1296212, 3003500, 4762917, 4797019, 4822504, 5059882 and 3 more]; SLC38A3 [PMID 1296212, 3003500, 4762917, 4797019, 4822504, 5059882 and 3 more]; SLC38A5 [PMID 1296212, 3003500, 4762917, 4797019, 4822504, 5059882 and 3 more]; SLC3A1 [PMID 1296212, 3003500, 4762917, 4797019, 4822504, 5059882 and 5 more]; SLC3A2 [PMID 1296212, 1968061, 3003500, 3511062, 4762917, 4797019 and 6 more]; SLC7A10 [PMID 1296212, 3003500, 4762917, 4797019, 4822504, 5059882 and 4 more].
NME7 catalyses a step that precedes the step catalysed by SLC7A11 [PMID 1968061, 3511062, 14770310]; SLC7A5 [PMID 1296212, 3003500, 4762917, 4797019, 4822504, 5059882 and 3 more]; SLC7A6 [PMID 1296212, 3003500, 4762917, 4797019, 4822504, 5059882 and 6 more]; SLC7A9 [PMID 1296212, 1968061, 3003500, 3511062, 4762917, 4797019 and 13 more]; TCIRG1 [PMID 10224039, 12628346]; TMEM54 [PMID 8967971, 10585400]; UCK1 [PMID 1527001, 7864626, 8509416, 10449533, 11108725, 17180682]; UCK2 [PMID 1527001, 7864626, 8509416, 10449533, 11108725, 17180682]; UEVLD [PMID 2440048, 8967971, 10585400, 11377399, 15240094].
NME7 controls consumption of (R)-carnitine [PMID 1735445, 1988962, 2355017, 6361812, 7892212]; 2-trans,6-trans-farnesyl diphosphate(3-) [PMID 1527001, 7864626, 8509416, 11108725, 17180682]; ADP; L-cysteinylglycine [PMID 1968061, 3511062]; L-glutamate(1-) [PMID 1968061, 3511062]; L-glutamine [PMID 1296212, 3003500, 4762917, 4797019, 4822504, 5059882 and 1 more]; arachidonoyl-CoA(4-) [PMID 1735445, 1988962, 2355017, 6361812, 7892212]; coenzyme A(4-) [PMID 1735445, 1988962, 2355017, 6361812, 7892212]; dTDP(3-) [PMID 8967971, 10585400]; dTTP(4-) [PMID 8967971, 10585400]; glutathionate(1-) [PMID 1968061, 3511062]; phosphoenolpyruvate [PMID 8967971, 10585400]; presqualene diphosphate(3-) [PMID 1527001, 7864626, 8509416, 11108725, 17180682]; pyruvate [PMID 1296212, 3003500, 4762917, 4797019, 4822504, 5059882 and 3 more].
NME7 controls production of (R)-carnitine [PMID 1735445, 1988962, 2355017, 6361812, 7892212]; 2-oxoglutaramate [PMID 1296212, 3003500, 4762917, 4797019, 4822504, 5059882 and 1 more]; 2-trans,6-trans-farnesyl diphosphate(3-) [PMID 1527001, 7864626, 8509416, 11108725, 17180682]; ATP(4-); L-alanine [PMID 1296212, 3003500, 4762917, 4797019, 4822504, 5059882 and 1 more]; L-cysteinylglycine [PMID 1968061, 3511062]; L-glutamate(1-) [PMID 1968061, 3511062]; arachidonoyl-CoA(4-) [PMID 1735445, 1988962, 2355017, 6361812, 7892212]; coenzyme A(4-) [PMID 1735445, 1988962, 2355017, 6361812, 7892212]; dTDP(3-) [PMID 8967971, 10585400]; dTTP(4-) [PMID 8967971, 10585400]; glutathionate(1-) [PMID 1968061, 3511062]; phosphoenolpyruvate [PMID 8967971, 10585400]; presqualene diphosphate(3-) [PMID 1527001, 7864626, 8509416, 11108725, 17180682]; pyruvate [PMID 8967971, 10585400].